A biosynthetic gene cluster
Organism: Actinokineospora sp. UV203 (NCBI taxon 39845)
Biosynthetic class: NRPS
Locus: CM150484.1, positions 2695549-2728423. Evidence linking the locus to the compound: Gene expression correlated with compound production [doi:10.64898/2026.02.23.707395]; Correlation of genomic and metabolomic data [doi:10.64898/2026.02.23.707395]; Homology-based prediction [doi:10.64898/2026.02.23.707395]
Annotation: completeness unknown, quality questionable.

Annotated genes
- kinL (MHN9097951.1): salicylate synthase
- kinB (MHN9097955.1): non-ribosomal peptide synthetase
- kinC (MHN9097956.1): non-ribosomal peptide synthetase
- kinA (MHN9097959.1): non-ribosomal peptide synthetase
- kinH (MHN9097952.1): salicylate-AMP ligase 
- kinIs (MHN9097953.1): iron compound ABC transporter
- kinM (MHN9097954.1): major facilitator superfamily transporter multidrug resistance protein
- kinD (MHN9097957.1): 	mbtH-like protein
- KinE (MHN9097958.1): 	predicted protein
- kinT (MHN9097960.1): ArCP–TE didomain protein
- kinITa (MHN9097961.1): transport system permease protein
- kinITb (MHN9097962.1): transport system permease protein
- KinIN (MHN9097963.1): putative ABC_transporter

References: doi:10.64898/2026.02.23.707395

This cluster makes Kineochelin A1, Kineochelin A2, Kineochelin B1, Kineochelin B2 and 4 more (MIBiG BGC0003250).

Compounds
- Kineochelin A1: C30H42N8O13, 722.2871 Da; SMILES OC1=C(C2=N[C@H](C(NCC(N[C@@H](CCCN(C=O)O)C(N[C@H](CO)C(N[C@H](CO)C(N[C@H]3CCCN(O)C3=O)=O)=O)=O)=O)=O)[C@@H](C)O2)C=CC=C1; structure evidence: NMR [doi:10.64898/2026.02.23.707395]; Mass spectrometry [doi:10.64898/2026.02.23.707395]; Other (Marfey´s method) [doi:10.64898/2026.02.23.707395]
- Kineochelin A2: C30H40N8O13, 720.2715 Da; SMILES OC1=C(C2=NC(C(NCC(N[C@@H](CCCN(C=O)O)C(N[C@H](CO)C(N[C@H](CO)C(N[C@H]3CCCN(O)C3=O)=O)=O)=O)=O)=O)=C(C)O2)C=CC=C1; structure evidence: Mass spectrometry [doi:10.64898/2026.02.23.707395]
- Kineochelin B1: C25H34N6O12, 610.2235 Da; SMILES OC1=C(C2=N[C@H](C(NCC(N[C@@H](CCCN(C=O)O)C(N[C@H](CO)C(N[C@H](CO)C(O)=O)=O)=O)=O)=O)[C@@H](C)O2)C=CC=C1; structure evidence: Mass spectrometry [doi:10.64898/2026.02.23.707395]
- Kineochelin B2: C25H32N6O12, 608.2078 Da; SMILES OC1=C(C2=NC(C(NCC(N[C@@H](CCCN(C=O)O)C(N[C@H](CO)C(N[C@H](CO)C(O)=O)=O)=O)=O)=O)=C(C)O2)C=CC=C1; structure evidence: Mass spectrometry [doi:10.64898/2026.02.23.707395]
- Kineochelin C1: C22H29N5O10, 523.1914 Da; SMILES OC1=C(C2=N[C@H](C(NCC(N[C@@H](CCCN(C=O)O)C(N[C@H](CO)C(O)=O)=O)=O)=O)[C@@H](C)O2)C=CC=C1; structure evidence: Mass spectrometry [doi:10.64898/2026.02.23.707395]
- Kineochelin D1: C19H24N4O8, 436.1594 Da; SMILES OC1=C(C2=N[C@H](C(NCC(N[C@@H](CCCN(C=O)O)C(O)=O)=O)=O)[C@@H](C)O2)C=CC=C1; structure evidence: Mass spectrometry [doi:10.64898/2026.02.23.707395]
- Kineochelin E1: C13H14N2O5, 278.0903 Da; SMILES OC1=C(C2=N[C@H](C(NCC(O)=O)=O)[C@@H](C)O2)C=CC=C1; structure evidence: Mass spectrometry [doi:10.64898/2026.02.23.707395]; NMR [doi:10.64898/2026.02.23.707395]
- Kineochelin E2: C13H12N2O5, 276.0746 Da; SMILES OC1=C(C2=NC(C(NCC(O)=O)=O)=C(C)O2)C=CC=C1; structure evidence: Mass spectrometry [doi:10.64898/2026.02.23.707395]